Acetylcysteine (part 3 of 9)
Mus musculus, Comparative Toxicogenomics Database, MeSH D000111

- Acetylcysteine inhibits the reaction [Lipopolysaccharides promotes the reaction [PTEN gene mutant form results in increased secretion of GPT protein]] (PMID 27022031)
- IL22 protein promotes the reaction [Acetylcysteine inhibits the reaction [Acetaminophen results in increased expression of GPT protein]] (PMID 23375450)
- Acetylcysteine inhibits the reaction [Hydrogen Peroxide results in decreased activity of GPX1 protein] (PMID 35112789)
- Acetylcysteine inhibits the reaction [mancozeb results in decreased expression of GPX1 mRNA] (PMID 30037311)
- Acetylcysteine inhibits the reaction [raspberry ketone results in decreased expression of GPX1 protein] (PMID 26867644)
- Acetylcysteine inhibits the reaction [rhododendrol results in decreased expression of GPX1 protein] (PMID 26867644)
- Acetylcysteine inhibits the reaction [Silicon Dioxide results in decreased expression of GPX1 mRNA] (PMID 39362619)
- Acetylcysteine inhibits the reaction [Silicon Dioxide results in decreased expression of GPX1 protein] (PMID 39362619)
- Acetylcysteine inhibits the reaction [Aluminum Chloride results in increased expression of GSDMD mRNA] (PMID 36354081)
- Acetylcysteine inhibits the reaction [Aluminum Chloride results in increased expression of GSDMD protein] (PMID 36354081)
- Acetylcysteine inhibits the reaction [Atrazine results in increased expression of GSDMD protein] (PMID 38301994)
- Acetylcysteine inhibits the reaction [sodium arsenite results in increased cleavage of and results in decreased expression of GSDMD protein] (PMID 37295304)
- Acetylcysteine inhibits the reaction [Cadmium results in increased phosphorylation of GSK3B protein] (PMID 19126599)
- Acetylcysteine inhibits the reaction [Chromium results in decreased phosphorylation of GSK3B protein] (PMID 18569013)
- Acetylcysteine inhibits the reaction [Acetaminophen results in decreased activity of GSR protein] (PMID 37458150)
- Acetylcysteine inhibits the reaction [2,4-dibromophenol metabolite results in increased expression of H2AX protein modified form] (PMID 33961949)
- Acetylcysteine inhibits the reaction [diepoxybutane results in increased expression of H2AX protein modified form] (PMID 25633853)
- Acetylcysteine inhibits the reaction [quinone analog results in increased expression of H2AX protein modified form] (PMID 33961949)
- Acetylcysteine inhibits the reaction [Silicon Dioxide results in increased expression of H2AX mRNA] (PMID 39362619)
- Acetylcysteine inhibits the reaction [Silicon Dioxide results in increased expression of H2AX protein] (PMID 39362619)
- Acetylcysteine inhibits the reaction [Zinc Oxide analog results in increased activity of H2AX protein] (PMID 24614525)
- Acetylcysteine inhibits the reaction [LHB protein results in increased abundance of HAS2 mRNA] (PMID 21220312)
- Acetylcysteine inhibits the reaction [Acetaminophen results in increased expression of HIF1A protein] (PMID 16530163)
- Acetylcysteine inhibits the reaction [chromium hexavalent ion results in increased expression of HIF1A protein] (PMID 36739042)
- Acetylcysteine inhibits the reaction [Polystyrenes analog results in increased expression of HIF1A protein] (PMID 36709824)
- Acetylcysteine inhibits the reaction [titanium dioxide results in increased expression of HIF1A protein] (PMID 25406100)
- Acetylcysteine inhibits the reaction [NOX4 protein promotes the reaction [[Lipopolysaccharides co-treated with IFNG1 protein] results in increased expression of HK2 protein]] (PMID 36762617)
- Acetylcysteine inhibits the reaction [2,2'-dihydroxychalcone results in increased expression of HMOX1 protein] (PMID 23942037)
- Acetylcysteine inhibits the reaction [2',4'-dihydroxy-6'-methoxy-3',5'-dimethylchalcone results in increased expression of HMOX1 mRNA] (PMID 31029725)
- Acetylcysteine inhibits the reaction [2-tert-butylhydroquinone results in increased expression of HMOX1 protein] (PMID 10975858, 23942037)
- Acetylcysteine inhibits the reaction [6-formylindolo(3,2-b)carbazole results in increased expression of HMOX1 mRNA] (PMID 34036678)
- Acetylcysteine inhibits the reaction [Acetaminophen results in increased expression of HMOX1 mRNA] (PMID 37598316)
- Acetylcysteine inhibits the reaction [Acetaminophen results in increased expression of HMOX1 protein] (PMID 29086419)
- Acetylcysteine inhibits the reaction [[Arsenic Trioxide results in increased abundance of Peroxides] which results in increased expression of HMOX1 protein] (PMID 18336854)
- Acetylcysteine inhibits the reaction [Buthionine Sulfoximine results in increased expression of HMOX1 mRNA] (PMID 35123994)
- Acetylcysteine inhibits the reaction [[Cadmium Chloride co-treated with Tetrachlorodibenzodioxin] results in increased expression of HMOX1 mRNA] (PMID 16274885)
- Acetylcysteine inhibits the reaction [Cadmium Chloride results in increased expression of HMOX1 mRNA] (PMID 16274885)
- Acetylcysteine inhibits the reaction [Cadmium results in increased expression of HMOX1 protein] (PMID 29111403, 31521246)
- Acetylcysteine inhibits the reaction [cadmium sulfate results in increased expression of HMOX1 protein] (PMID 14687664)
- Acetylcysteine inhibits the reaction [carnosol results in increased expression of HMOX1 protein] (PMID 23942037)
- Acetylcysteine inhibits the reaction [chromium hexavalent ion results in increased expression of HMOX1 protein] (PMID 19654923)
- Acetylcysteine inhibits the reaction [[chromium trioxide co-treated with Tetrachlorodibenzodioxin] results in increased expression of HMOX1 mRNA] (PMID 16274885)
- Acetylcysteine inhibits the reaction [chromium trioxide results in increased expression of HMOX1 mRNA] (PMID 16274885)
- Acetylcysteine inhibits the reaction [cobaltiprotoporphyrin results in increased expression of HMOX1 protein] (PMID 23942037)
- Acetylcysteine inhibits the reaction [Copper Sulfate results in increased expression of HMOX1 protein] (PMID 37353053)
- Acetylcysteine inhibits the reaction [[Curcumin co-treated with piperine] results in increased expression of HMOX1 protein] (PMID 23942037)
- Acetylcysteine inhibits the reaction [Diclofenac results in increased expression of HMOX1 protein] (PMID 12763371)
- Acetylcysteine inhibits the reaction [Dimethyl Fumarate results in increased expression of HMOX1 protein] (PMID 23942037)
- Acetylcysteine inhibits the reaction [Drugs, Chinese Herbal results in increased expression of HMOX1] (PMID 19642688)
- Acetylcysteine inhibits the reaction [Hemin results in increased expression of HMOX1 protein] (PMID 23942037)
- Acetylcysteine inhibits the reaction [Hydrogen Peroxide results in increased expression of HMOX1 mRNA] (PMID 7538129)
- Acetylcysteine inhibits the reaction [hydroquinone results in increased expression of HMOX1 protein] (PMID 23290930)
- Acetylcysteine inhibits the reaction [lipopolysaccharide, E coli O55-B5 results in decreased expression of HMOX1 protein] (PMID 37369159)
- Acetylcysteine inhibits the reaction [Melatonin inhibits the reaction [3,4,5,3',4'-pentachlorobiphenyl results in decreased expression of HMOX1 mRNA]] (PMID 37598416)
- Acetylcysteine inhibits the reaction [Melatonin inhibits the reaction [3,4,5,3',4'-pentachlorobiphenyl results in decreased expression of HMOX1 protein]] (PMID 37598416)
- Acetylcysteine inhibits the reaction [mono-(2-ethylhexyl)phthalate results in increased expression of HMOX1 protein] (PMID 37692514, 39307383)
- Acetylcysteine inhibits the reaction [[monomethylarsonous acid results in increased abundance of Peroxides] which results in increased expression of HMOX1 protein] (PMID 18336854)
- Acetylcysteine inhibits the reaction [oxidized-L-alpha-1-palmitoyl-2-arachidonoyl-sn-glycero-3-phosphorylcholine results in increased expression of HMOX1 protein] (PMID 10975858)
- Acetylcysteine inhibits the reaction [Particulate Matter results in increased expression of HMOX1 mRNA] (PMID 27393915, 28555929)
- Acetylcysteine inhibits the reaction [Particulate Matter results in increased expression of HMOX1 protein] (PMID 29540228)
- Acetylcysteine inhibits the reaction [Quercetin analog results in increased expression of HMOX1 mRNA] (PMID 27777014)
- Acetylcysteine inhibits the reaction [Silicon Dioxide results in increased expression of HMOX1 mRNA] (PMID 39362619)
- Acetylcysteine inhibits the reaction [Silicon Dioxide results in increased expression of HMOX1 protein] (PMID 39362619)
- Acetylcysteine inhibits the reaction [[sodium arsenite co-treated with Tetrachlorodibenzodioxin] results in increased expression of HMOX1 mRNA] (PMID 16274885)
- Acetylcysteine inhibits the reaction [sodium arsenite results in increased expression of HMOX1 mRNA] (PMID 16274885)
- Acetylcysteine inhibits the reaction [Tobacco Smoke Pollution analog results in increased expression of HMOX1 protein] (PMID 26169828)
- Acetylcysteine inhibits the reaction [Tobacco Smoke Pollution results in increased expression of HMOX1 mRNA] (PMID 16137721)
- Acetylcysteine inhibits the reaction [Urea results in increased expression of HMOX1 mRNA] (PMID 11592956)
- Acetylcysteine inhibits the reaction [Vehicle Emissions analog results in increased expression of HMOX1 protein] (PMID 10975858)
- Polymyxin B inhibits the reaction [Acetylcysteine inhibits the reaction [Particulate Matter results in increased expression of HMOX1 mRNA]] (PMID 28555929)
- Acetylcysteine inhibits the reaction [Arsenic Trioxide results in increased expression of HSP90B1 mRNA] (PMID 21533816)
- Acetylcysteine inhibits the reaction [chloroacetic acid results in increased expression of HSP90B1 protein] (PMID 25451595)
- Acetylcysteine inhibits the reaction [methylmercuric chloride results in increased expression of HSP90B1 protein] (PMID 31330229)
- Acetylcysteine inhibits the reaction [sodium arsenite results in increased expression of HSP90B1 protein] (PMID 21911445)
- Acetylcysteine inhibits the reaction [Arecoline results in increased expression of HSPA5 protein] (PMID 38450909)
- Acetylcysteine inhibits the reaction [Arsenic Trioxide results in increased expression of HSPA5 mRNA] (PMID 21533816)
- Acetylcysteine inhibits the reaction [Arsenic Trioxide results in increased expression of HSPA5 protein] (PMID 24157283)
- Acetylcysteine inhibits the reaction [Brefeldin A results in increased expression of HSPA5 protein] (PMID 20493918)
- Acetylcysteine inhibits the reaction [chloroacetic acid results in increased expression of HSPA5 protein] (PMID 25451595)
- Acetylcysteine inhibits the reaction [dibromoacetonitrile results in increased expression of HSPA5 protein] (PMID 38065397)
- Acetylcysteine inhibits the reaction [methylmercuric chloride results in increased expression of HSPA5 protein] (PMID 31330229)
- Acetylcysteine inhibits the reaction [sodium arsenite results in increased expression of HSPA5 protein] (PMID 21911445)
- Acetylcysteine inhibits the reaction [Thapsigargin results in increased expression of HSPA5 protein] (PMID 20493918)
- Acetylcysteine inhibits the reaction [Drugs, Chinese Herbal inhibits the reaction [lipopolysaccharide, E coli O55-B5 results in increased expression of ICAM1 protein]] (PMID 19642688)
- Acetylcysteine inhibits the reaction [Particulate Matter results in increased expression of and results in increased secretion of ICAM1 protein] (PMID 29329563)
- Acetylcysteine inhibits the reaction [TNF protein results in increased expression of ICAM1 mRNA] (PMID 10495789)
- IER3 protein affects the susceptibility to Acetylcysteine (PMID 20713914)
- Acetylcysteine inhibits the reaction [15-deoxy-delta(12,14)-prostaglandin J2 inhibits the reaction [IFNG protein results in increased phosphorylation of and results in increased activity of JAK2 protein]] (PMID 12847270)
- Acetylcysteine inhibits the reaction [15-deoxy-delta(12,14)-prostaglandin J2 inhibits the reaction [IFNG protein results in increased phosphorylation of STAT1 protein]] (PMID 12847270)
- Acetylcysteine inhibits the reaction [Azoxymethane results in increased expression of IFNG protein] (PMID 20431929)
- Acetylcysteine inhibits the reaction [Lipopolysaccharides results in increased expression of IFNG protein] (PMID 15004186)
- Acetylcysteine promotes the reaction [IFNG protein results in increased phosphorylation of and results in increased activity of JAK2 protein] (PMID 12847270)
- Acetylcysteine promotes the reaction [IFNG protein results in increased phosphorylation of STAT1 protein] (PMID 12847270)
- Acetylcysteine inhibits the reaction [NOX4 protein promotes the reaction [[Lipopolysaccharides co-treated with IFNG1 protein] results in increased expression of IL1B protein]] (PMID 36762617)
- Acetylcysteine inhibits the reaction [NOX4 protein promotes the reaction [[Lipopolysaccharides co-treated with IFNG1 protein] results in increased expression of IL6 protein]] (PMID 36762617)
- Acetylcysteine inhibits the reaction [NOX4 protein promotes the reaction [[Lipopolysaccharides co-treated with IFNG1 protein] results in increased expression of PKM protein]] (PMID 36762617)
- Acetylcysteine inhibits the reaction [NOX4 protein promotes the reaction [[Lipopolysaccharides co-treated with IFNG1 protein] results in increased expression of TNF protein]] (PMID 36762617)
- Acetylcysteine inhibits the reaction [Acetaminophen results in increased expression of IKBKB mRNA] (PMID 37458150)
- Acetylcysteine inhibits the reaction [Cadmium Chloride results in increased secretion of IL1 protein] (PMID 38241915)
- baicalin promotes the reaction [Acetylcysteine inhibits the reaction [Cadmium Chloride results in increased secretion of IL1 protein]] (PMID 38241915)
- Acetylcysteine inhibits the reaction [3,4,5,3',4'-pentachlorobiphenyl results in decreased expression of IL10 protein] (PMID 37598416)
- Acetylcysteine inhibits the reaction [Azoxymethane results in increased expression of IL10 protein] (PMID 20431929)
- Acetylcysteine inhibits the reaction [[Ethanol co-treated with Lipopolysaccharides] results in increased expression of IL10 protein] (PMID 37860953)
- Acetylcysteine inhibits the reaction [Nicotine results in decreased expression of IL10 mRNA] (PMID 21237301)
- [Eugenol co-treated with Acetylcysteine] inhibits the reaction [Nicotine results in decreased secretion of IL10 protein] (PMID 21237301)
- Acetylcysteine inhibits the reaction [Nicotine results in increased secretion of [IL12A protein co-treated with IL12B protein]] (PMID 21237301)
- Acetylcysteine inhibits the reaction [Nicotine results in increased expression of IL12B mRNA] (PMID 21237301)
- Acetylcysteine inhibits the reaction [Azoxymethane results in increased expression of IL17A protein] (PMID 20431929)
- Acetylcysteine inhibits the reaction [Trichloroethylene results in increased expression of IL17A mRNA] (PMID 23993974)
- Acetylcysteine inhibits the reaction [Adenosine Triphosphate results in increased secretion of IL18 protein] (PMID 27311643)
- Acetylcysteine inhibits the reaction [Benzo(a)pyrene results in increased secretion of IL18 protein] (PMID 35777681)
- Acetylcysteine inhibits the reaction [Cadmium Chloride results in increased secretion of IL18 protein] (PMID 38241915)
- Acetylcysteine inhibits the reaction [Silicon Dioxide analog results in increased secretion of IL18 protein] (PMID 27311643)
- Acetylcysteine inhibits the reaction [sodium arsenite results in increased expression of IL18 protein] (PMID 37295304)
- baicalin promotes the reaction [Acetylcysteine inhibits the reaction [Cadmium Chloride results in increased secretion of IL18 protein]] (PMID 38241915)
- Acetylcysteine inhibits the reaction [hydroxyethyl methacrylate results in increased secretion of IL1A protein] (PMID 37778984)
- [Acetylcysteine co-treated with raubasine] results in increased secretion of IL1B protein (PMID 38064316)
- Acetylcysteine inhibits the reaction [3,4,5,3',4'-pentachlorobiphenyl results in increased expression of IL1B mRNA] (PMID 37598416)
- Acetylcysteine inhibits the reaction [3,4,5,3',4'-pentachlorobiphenyl results in increased expression of IL1B protein] (PMID 37598416)
- Acetylcysteine inhibits the reaction [Acetaminophen results in increased expression of IL1B protein] (PMID 37458150)
- Acetylcysteine inhibits the reaction [Adenosine Triphosphate results in increased secretion of IL1B protein] (PMID 27311643)
- Acetylcysteine inhibits the reaction [Aluminum Chloride results in increased expression of IL1B mRNA] (PMID 36354081)
- Acetylcysteine inhibits the reaction [Aluminum Chloride results in increased expression of IL1B protein] (PMID 36354081)
- Acetylcysteine inhibits the reaction [Asbestos, Crocidolite results in increased secretion of IL1B protein] (PMID 18403674)
- Acetylcysteine inhibits the reaction [bisphenol A results in increased expression of IL1B protein] (PMID 39260547)
- Acetylcysteine inhibits the reaction [bosutinib results in increased secretion of IL1B protein] (PMID 39134127)
- Acetylcysteine inhibits the reaction [Cadmium Chloride results in increased expression of IL1B mRNA] (PMID 23948867)
- Acetylcysteine inhibits the reaction [Cadmium Chloride results in increased expression of IL1B protein] (PMID 23948867)
- Acetylcysteine inhibits the reaction [Glucose results in increased expression of IL1B protein] (PMID 27783111)
- Acetylcysteine inhibits the reaction [Imatinib Mesylate results in increased secretion of IL1B protein] (PMID 39134127)
- Acetylcysteine inhibits the reaction [lipopolysaccharide, E coli O55-B5 results in increased secretion of IL1B protein] (PMID 37369159)
- Acetylcysteine inhibits the reaction [Lipopolysaccharides results in increased secretion of IL1B protein] (PMID 28814068)
- Acetylcysteine inhibits the reaction [mono-(2-ethylhexyl)phthalate results in increased expression of IL1B protein] (PMID 37692514)
- Acetylcysteine inhibits the reaction [Paraquat results in increased expression of IL1B mRNA] (PMID 34863858)
- Acetylcysteine inhibits the reaction [Paraquat results in increased secretion of IL1B protein] (PMID 34863858)
- Acetylcysteine inhibits the reaction [Particulate Matter results in increased secretion of IL1B protein] (PMID 28814068)
- Acetylcysteine inhibits the reaction [ponatinib results in increased secretion of IL1B protein] (PMID 39134127)
- Acetylcysteine inhibits the reaction [[Potassium Dichromate results in increased abundance of chromium hexavalent ion] which results in increased expression of IL1B protein] (PMID 36880428)
- Acetylcysteine inhibits the reaction [Rotenone results in increased expression of and results in increased secretion of IL1B protein] (PMID 26086368)
- Acetylcysteine inhibits the reaction [Rotenone results in increased expression of IL1B mRNA] (PMID 26086368)
- Acetylcysteine inhibits the reaction [Silicon Dioxide analog results in increased secretion of IL1B protein] (PMID 27311643)
- Acetylcysteine inhibits the reaction [sodium arsenite results in increased expression of IL1B protein] (PMID 37295304)
- Acetylcysteine inhibits the reaction [titanium dioxide results in increased expression of IL1B mRNA] (PMID 25406100)
- Acetylcysteine inhibits the reaction [Tobacco Smoke Pollution analog results in increased secretion of IL1B protein] (PMID 28814068)
- Acetylcysteine inhibits the reaction [Vehicle Emissions results in increased secretion of IL1B protein] (PMID 28814068)
- [Acetylcysteine results in decreased abundance of Reactive Oxygen Species] inhibits the reaction [Lipopolysaccharides promotes the reaction [Polystyrenes results in increased expression of IL1B mRNA]] (PMID 35833596)
- [Acetylcysteine results in decreased abundance of Reactive Oxygen Species] inhibits the reaction [Lipopolysaccharides promotes the reaction [Polystyrenes results in increased expression of IL1B protein]] (PMID 35833596)
- [Acetylcysteine results in decreased abundance of Reactive Oxygen Species] inhibits the reaction [Polystyrenes promotes the reaction [Lipopolysaccharides results in increased expression of IL1B mRNA]] (PMID 35833596)
- [Acetylcysteine results in decreased abundance of Reactive Oxygen Species] inhibits the reaction [Polystyrenes promotes the reaction [Lipopolysaccharides results in increased expression of IL1B protein]] (PMID 35833596)
- Acetylcysteine inhibits the reaction [di-2-pyridylketone-4,4-dimethyl-3-thiosemicarbazone inhibits the reaction [[Tetradecanoylphorbol Acetate co-treated with Ionomycin] results in increased expression of IL2RA protein]] (PMID 23134680)
- Acetylcysteine inhibits the reaction [Azoxymethane results in increased expression of IL5 protein] (PMID 20431929)
- [Acetylcysteine co-treated with raubasine] results in increased secretion of IL6 protein (PMID 38064316)
- Acetylcysteine inhibits the reaction [27-hydroxycholesterol results in increased expression of IL6 mRNA] (PMID 28739487)
- Acetylcysteine inhibits the reaction [27-hydroxycholesterol results in increased secretion of IL6 protein] (PMID 28739487)
- Acetylcysteine inhibits the reaction [3,4,5,3',4'-pentachlorobiphenyl results in increased expression of IL6 mRNA] (PMID 37598416)
- Acetylcysteine inhibits the reaction [3,4,5,3',4'-pentachlorobiphenyl results in increased expression of IL6 protein] (PMID 37598416)
- Acetylcysteine inhibits the reaction [Acetaminophen results in increased expression of IL6 mRNA] (PMID 37458150)
- Acetylcysteine inhibits the reaction [bisphenol A results in increased expression of IL6 protein] (PMID 39260547)
- Acetylcysteine inhibits the reaction [cobaltous chloride results in increased expression of IL6 protein] (PMID 22472292)
- Acetylcysteine inhibits the reaction [[Ethanol co-treated with Lipopolysaccharides] results in increased expression of IL6 protein] (PMID 37860953)
- Acetylcysteine inhibits the reaction [Particulate Matter results in increased expression of and results in increased secretion of IL6 protein] (PMID 29329563)
- Acetylcysteine inhibits the reaction [Particulate Matter results in increased expression of IL6 mRNA] (PMID 28555929)
- Acetylcysteine inhibits the reaction [Particulate Matter results in increased expression of IL6 protein] (PMID 28555929)
- Acetylcysteine inhibits the reaction [Particulate Matter results in increased secretion of IL6 protein] (PMID 28555929)
- Acetylcysteine inhibits the reaction [[Potassium Dichromate results in increased abundance of chromium hexavalent ion] which results in increased expression of IL6 protein] (PMID 36880428)
- [Acetylcysteine results in decreased abundance of Reactive Oxygen Species] inhibits the reaction [Lipopolysaccharides promotes the reaction [Polystyrenes results in increased expression of IL6 mRNA]] (PMID 35833596)
- [Acetylcysteine results in decreased abundance of Reactive Oxygen Species] inhibits the reaction [Lipopolysaccharides promotes the reaction [Polystyrenes results in increased expression of IL6 protein]] (PMID 35833596)
- [Acetylcysteine results in decreased abundance of Reactive Oxygen Species] inhibits the reaction [Polystyrenes promotes the reaction [Lipopolysaccharides results in increased expression of IL6 mRNA]] (PMID 35833596)
- [Acetylcysteine results in decreased abundance of Reactive Oxygen Species] inhibits the reaction [Polystyrenes promotes the reaction [Lipopolysaccharides results in increased expression of IL6 protein]] (PMID 35833596)
- baicalin promotes the reaction [Acetylcysteine inhibits the reaction [Cadmium Chloride results in increased secretion of IL6 protein]] (PMID 38241915)
- MYD88 protein affects the reaction [Acetylcysteine inhibits the reaction [Particulate Matter results in increased secretion of IL6 protein]] (PMID 28555929)
- MYD88 protein affects the reaction [Polymyxin B promotes the reaction [Acetylcysteine inhibits the reaction [Particulate Matter results in increased secretion of IL6 protein]]] (PMID 28555929)
- Polymyxin B promotes the reaction [Acetylcysteine inhibits the reaction [Particulate Matter results in increased secretion of IL6 protein]] (PMID 28555929)
- Acetylcysteine inhibits the reaction [Arsenic Trioxide results in decreased secretion of INS1 protein] (PMID 21145380)
- Acetylcysteine inhibits the reaction [INS1 protein results in increased expression of PPARG protein] (PMID 27117918)
- Acetylcysteine inhibits the reaction [INS1 protein results in increased expression of SLC2A4 protein] (PMID 27117918)
- Acetylcysteine inhibits the reaction [Mercuric Chloride results in decreased secretion of INS1 protein] (PMID 20006636)
- Acetylcysteine inhibits the reaction [Methylmercury Compounds results in decreased secretion of INS1 protein] (PMID 16918248)
- Acetylcysteine inhibits the reaction [tributyltin promotes the reaction [Glucose results in increased secretion of INS1 protein]] (PMID 28180948)
- Acetylcysteine inhibits the reaction [tributyltin results in increased secretion of INS1 protein] (PMID 28180948)
- Acetylcysteine inhibits the reaction [Chromium results in decreased phosphorylation of INSR protein] (PMID 18569013)
- Acetylcysteine inhibits the reaction [Zinc deficiency results in increased expression of IREB2 protein] (PMID 18073202)
- Acetylcysteine inhibits the reaction [Asbestos, Crocidolite results in increased expression of JUN mRNA] (PMID 15520183)
- Acetylcysteine inhibits the reaction [[Cadmium Chloride results in increased abundance of Cadmium] which results in increased expression of JUN mRNA] (PMID 30796935)
- Acetylcysteine inhibits the reaction [[Cadmium Chloride results in increased abundance of Cadmium] which results in increased expression of JUN protein] (PMID 30796935)
- Acetylcysteine inhibits the reaction [Cadmium results in increased expression of JUN mRNA] (PMID 32058163)
- Acetylcysteine inhibits the reaction [Cadmium results in increased expression of JUN protein] (PMID 32058163)
- Acetylcysteine inhibits the reaction [chromium hexavalent ion results in increased phosphorylation of JUN protein] (PMID 19654923)
- Acetylcysteine inhibits the reaction [Chromium results in increased phosphorylation of JUN protein] (PMID 18569013)
- Acetylcysteine inhibits the reaction [Hydrogen Peroxide results in increased expression of JUN protein] (PMID 19038359)
- Acetylcysteine inhibits the reaction [Hydrogen Peroxide results in increased expression of JUN protein modified form] (PMID 19038359)
- Acetylcysteine inhibits the reaction [maduramicin results in increased phosphorylation of JUN protein] (PMID 31229567)
- Acetylcysteine inhibits the reaction [Oxidopamine promotes the reaction [MAPK8 protein binds to and results in increased phosphorylation of JUN protein]] (PMID 10397638)
- Acetylcysteine inhibits the reaction [[tungsten carbide co-treated with Cobalt] results in increased localization of and results in increased activity of JUN protein] (PMID 19747498)
- Acetylcysteine inhibits the reaction [zinc chloride results in increased expression of JUN mRNA] (PMID 11306679)
- Acetylcysteine inhibits the reaction [Asbestos, Crocidolite results in increased expression of JUNB mRNA] (PMID 15520183)
- Acetylcysteine inhibits the reaction [[Vehicle Emissions results in increased abundance of Particulate Matter] which results in increased expression of KDM2A protein] (PMID 31551408)
- Acetylcysteine inhibits the reaction [Copper Sulfate results in decreased expression of KEAP1 mRNA] (PMID 37353053)
- Acetylcysteine inhibits the reaction [Copper Sulfate results in decreased expression of KEAP1 protein] (PMID 37353053)
- Acetylcysteine inhibits the reaction [lipopolysaccharide, E coli O55-B5 results in increased expression of KEAP1 protein] (PMID 37369159)
- Acetylcysteine inhibits the reaction [Cyclosporine results in decreased expression of KL protein] (PMID 23765110)
- Acetylcysteine inhibits the reaction [bisphenol A results in increased expression of KLF4 mRNA] (PMID 36315628)
- Acetylcysteine inhibits the reaction [[Vehicle Emissions results in increased abundance of Particulate Matter] which results in increased expression of KRT10 protein] (PMID 31551408)
- Acetylcysteine affects the reaction [Arsenic Trioxide results in increased expression of LAMP1 mRNA] (PMID 33462182)
